ASXL3 mutation
KEGG variant 80816v1, Homo sapiens
Type: Loss of function
Gene: ASXL3  putative Polycomb group protein ASXL3

[Variations]
* mutations; OmimVar: 615115

[Networks]
* Epigenetic regulation by Polycomb complexes (nt06523)

[Diseases]
* Bainbridge-Ropers syndrome (H02382)

[References]
* Bainbridge MN et al. De novo truncating mutations in ASXL3 are associated with a novel clinical phenotype with similarities to Bohring-Opitz syndrome. Genome Med 5:11 (2013) PMID:23383720
